# nectin
Organism: Homo sapiens
Source: OmniPath, functional category of intercellular communication
Parent category: cell surface ligand

Members (2):
- CRTAM, NECTIN1